keyhole-limpet hemocyanin
Mus musculus, Comparative Toxicogenomics Database, MeSH C032808

Keyhole-limpet hemocyanin results in increased expression of mRNA:
- Il4 (PMID 12153512)

Keyhole-limpet hemocyanin results in increased expression of protein:
- Il4 (PMID 12153512)

Interactions in context:
- hydroquinone promotes the reaction [keyhole-limpet hemocyanin results in increased expression of IL4 mRNA] (PMID 12153512)
- hydroquinone promotes the reaction [keyhole-limpet hemocyanin results in increased expression of IL4 protein] (PMID 12153512)
